Category: Oral Submucous Fibrosis
Organism: Homo sapiens
Source: DisGeNet, disease

Members (16):
- COL1A1, COL1A2, CST3, CTLA4, FGF2, IFNG, LOX, MICA, MMP1, MMP2, MMP9, PTGS2, TGFB1, TIMP1, TNF, ZEB1